Drug: Oxolamine (INN)
KEGG drug D07387
Also called: Oksalamin (TN)

Properties:
Formula: C14H19N3O
Exact mass: 245.1528
Mol weight: 245.32

Efficacy:
Antitussive

Classification:
Anatomical Therapeutic Chemical (ATC) classification > R RESPIRATORY SYSTEM > R05 COUGH AND COLD PREPARATIONS > R05D COUGH SUPPRESSANTS, EXCL. COMBINATIONS WITH EXPECTORANTS > R05DB Other cough suppressants > R05DB07 Oxolamine

Comment:
ATC code: R05DB07
Chemical structure group: DG01085

Cross-references:
CAS: 959-14-8
PubChem: 51091723
LigandBox: D07387
NIKKAJI: J7.193E
